Organism: Desulfitobacterium hafniense (strain DSM 10664 / DCB-2)

Sub-pathway: (R)-pantoate from 3-methyl-2-oxobutanoate
Step 1 of 2: 3-methyl-2-oxobutanoate hydroxymethyltransferase, gene panB (Dhaf_0379), UniProt B8G1S3, EC 2.1.2.11
  (6R)-5,10-methylene-5,6,7,8-tetrahydrofolate + 3-methyl-2-oxobutanoate + H2O = 2-dehydropantoate + (6S)-5,6,7,8-tetrahydrofolate [RHEA:11824]
  Cofactors: Mg(2+)
  Location: Cytoplasm
  Function: Catalyzes the reversible reaction in which hydroxymethyl group from 5,10-methylenetetrahydrofolate is transferred onto alpha-ketoisovalerate to form ketopantoate.
  Evidence for the pathway: by sequence model

Sub-pathway: beta-alanine from L-aspartate
Step 1 of 1: Aspartate 1-decarboxylase, gene panD (Dhaf_0156), UniProt B8FZE1, EC 4.1.1.11
  L-aspartate + H(+) = beta-alanine + CO2 [RHEA:19497]
  Cofactors: pyruvate
  Location: Cytoplasm
  Evidence for the pathway: by sequence model

Sub-pathway: (R)-pantothenate from (R)-pantoate and beta-alanine
Step 1 of 1: Pantothenate synthetase, gene panC (Dhaf_0155), UniProt B8FZE0, EC 6.3.2.1
  (R)-pantoate + beta-alanine + ATP = (R)-pantothenate + AMP + diphosphate + H(+) [RHEA:10912]
  Location: Cytoplasm
  Function: Catalyzes the condensation of pantoate with beta-alanine in an ATP-dependent reaction via a pantoyl-adenylate intermediate.
  Evidence for the pathway: by sequence model

Pathway: (R)-pantothenate biosynthesis (cofactor biosynthesis) in Desulfitobacterium hafniense (strain DSM 10664 / DCB-2).
